OptFlux repository model iLB1027: Transport, peroxisome
Organism: an organism that the file does not name
4 reactions and 2 genes.
The model file names no subsystems; reactions are grouped by the subsystem or pathway that their identifiers have in BiGG, VMH, KEGG or MetaCyc, so a group may be only a fragment of its pathway.

reaction | equation | compartment | EC | gene rule | PMID
ACCOAt_x: Acetyl-CoA/AMP antiporter: cytosol to peroxisome | Acetyl-CoA [cytoplasm] + AMP [peroxisome] → AMP [cytoplasm] + Acetyl-CoA [peroxisome] | several | - | G_303517 | -
PPTPt_x: Phosphoenolpyruvate: Pi antiporter, vacuole(peroxisome) | Phosphoenolpyruvate [cytoplasm] + Phosphate [peroxisome] ⇌ Phosphate [cytoplasm] + Phosphoenolpyruvate [peroxisome] | several | - | G_307236 | -
FADt_x: FAD/AMP antiporter: cytosol to peroxisome | FAD, oxidized [cytoplasm] + AMP [peroxisome] → AMP [cytoplasm] + FAD, oxidized [peroxisome] | several | - | G_303517 | -
SUCBZt_x: O-succinylbenzoate transport from plastid to peroxisome | O-Succinylbenzoate [chloroplast] ⇌ O-Succinylbenzoate [peroxisome] | several | - | - | -